Organism: Homo sapiens
Source: TCDB, family

Members (3):
CD36, SCARB1, SCARB2

Category: Long Chain Fatty Acid Translocase (lcFAT)